N1b-N1c:*-C5a:C1a+C1b-C1a+C1b
KEGG reaction class RC00547 (atom-type changes at the reaction centre, the different atoms and the matched atoms)

## Substrate-product pairs
* Sarcosine / N-Carbamoylsarcosine

## Reactions
* N-Carbamoylsarcosine + H2O <=> Sarcosine + CO2 + Ammonia (R01563)

## Pathways
* Arginine and proline metabolism (rn00330)
* Metabolic pathways (rn01100)

## Orthologs
* N-carbamoylsarcosine amidase [EC:3.5.1.59] (K08687)
